EC 4.1.3.3: N-acetylneuraminate lyase (BRENDA) (part 4 of 6)
Reaction: aceneuramate = N-acetyl-D-mannosamine + pyruvate

Function:
- reaction mechanism by crystal structure analysis, and quantum mechanical/molecular mechanical modeling, overview; Haemophilus influenzae [Daniels 2014]
- evolution (N-acetylneuraminic acid lyase is a class I aldolase); Haemophilus influenzae [Daniels 2014]
- physiological function (the enzyme regulates the cellular concentrations of sialic acid and preventing the recycling of sialic acid for further sialiation with glycoconjuates in the Golgi compartment. The enzyme plays a dispensable role in uterine function and embryo development); Mus musculus [Xiao 2013]
- physiological function (the quaternary structure of Escherichia coli N-acetylneuraminate lyase is essential for functional expression); Escherichia coli [Devenish 2009]

Expression:
- down-regulated (gene npl is downregulated by 17beta-estradiol); Mus musculus [Xiao 2013]
- up-regulated (gene npl is significantly upregulated by progesterone. Progesterone receptor antagonist RU486 blocks the upregulation of Npl in both preimplantation uterus and progesterone-treated ovariectomized uterus); Mus musculus [Xiao 2013]

Localisation:
- cytoplasm; Clostridium perfringens [Nees 1976]
- cytosol; Homo sapiens [Barbosa 2000]
- soluble; Corynebacterium diphtheriae [Arden 1972]

Source tissue:
- brain; Rattus norvegicus [Comb 1960]
- kidney; Sus scrofa, Homo sapiens [Schauer 1996, Wu 2005, Hu 2010]
- kidney (kidney cortex); Bos taurus [Sirbasku 1970]
- leukocyte (peripheral blood); Homo sapiens [Wu 2005]
- liver; Rattus norvegicus, Homo sapiens [Comb 1960, Wu 2005]
- ovary; Homo sapiens [Wu 2005]
- pancreas; Homo sapiens [Wu 2005]
- placenta; Homo sapiens [Wu 2005]
- small intestine; Homo sapiens [Wu 2005]
- spleen; Homo sapiens [Wu 2005]
- thymus; Homo sapiens [Wu 2005]
- uterus (progesterone-mediated dynamic expression of the enzyme in the periimplantation uterus, Npl expression increases 56fold from gestation day 0.5 to day 2.5. In ovariectomized mouse uterus); Mus musculus [Xiao 2013]

Variants:
- directed evolution of D-sialic acid aldolase to L-3-deoxy-manno-2-octulosonic acid (L-KDO) aldolase; Escherichia coli [Hsu 2005]
- synthesis of N-acetylneuraminic acid from N-acetylglucosamine and pyruvate by constructing and co-expressing a polycistronic plasmid encoding an N-acetylglucosamine 2-epimerase gene from Synechocystis sp. PCC 6803 (snAGE) or Anabaena sp. CH1 (anAGE) and the Escherichia coli N-acetylneuraminic acid lyase gene. Construction of four polycistronic plasmids in which the positions of AGE gene differ with respect to Nal gene, plasmid pET-28a-Nal-anAGE with anAGE gene located next to Nal gene produces the highest amount of N-acetylneuraminic acid, overview. anAGE from Anabaena sp. CH1 shows much higher activity and productivity than snAGE from Synechocystis sp. PCC 6803; Escherichia coli [Sun 2013]
- C118A (site-directed mutagenesis, the mutant shows kinetic properties identical to the wild-type enzyme); Staphylococcus aureus [Timms 2013]
- C118S (site-directed mutagenesis, the mutant shows kinetic properties identical to the wild-type enzyme); Staphylococcus aureus [Timms 2013]
- C238A (site-directed mutagenesis, the mutant shows kinetic properties identical to the wild-type enzyme); Staphylococcus aureus [Timms 2013]
- C238S (site-directed mutagenesis, the mutant shows kinetic properties identical to the wild-type enzyme); Staphylococcus aureus [Timms 2013]
- C270A (site-directed mutagenesis, the mutant shows kinetic properties identical to the wild-type enzyme); Staphylococcus aureus [Timms 2013]
- C270S (site-directed mutagenesis, the mutant shows kinetic properties identical to the wild-type enzyme); Staphylococcus aureus [Timms 2013]
- C82A (site-directed mutagenesis, the mutant shows kinetic properties identical to the wild-type enzyme); Staphylococcus aureus [Timms 2013]
- C82S (site-directed mutagenesis, the mutant shows kinetic properties identical to the wild-type enzyme); Staphylococcus aureus [Timms 2013]
- D187E (increased Km); Clostridium perfringens [Kruger 2001]
- D187N (decreased Vmax, increased Km); Clostridium perfringens [Kruger 2001]
- D191P (ratio of turnover-number to KM-value for (2S,4S,5R,6R)-5-(acetylamino)-6-[(dipropylamino)carbonyl]-2,4-dihydroxytetrahydro-pyran-2-carboxylic acid is 1.4fold higher than the wild-type ratio); Escherichia coli [Williams 2005]
- E188D (cleaves 5-N-acetyl-9-O-acetylneuraminic acid as good as N-acetylneuraminic acid); Clostridium perfringens [Kruger 2001]
- E188Q (cleaves 5-N-acetyl-9-O-acetylneuraminic acid as good as N-acetylneuraminic acid); Clostridium perfringens [Kruger 2001]
- E192A (strong interaction of Glu192 (wild type) with hydroxyl groups at C8 and C9 of N-acetylneuraminic acid); Escherichia coli [Campeotto 2010]
- E192C (strong interaction of Glu192 (wild type) with hydroxyl groups at C8 and C9 of N-acetylneuraminic acid); Escherichia coli [Campeotto 2010]
- E192D (strong interaction of Glu192 (wild type) with hydroxyl groups at C8 and C9 of N-acetylneuraminic acid); Escherichia coli [Campeotto 2010]
- E192F (strong interaction of Glu192 (wild type) with hydroxyl groups at C8 and C9 of N-acetylneuraminic acid); Escherichia coli [Campeotto 2010]
- E192G (strong interaction of Glu192 (wild type) with hydroxyl groups at C8 and C9 of N-acetylneuraminic acid); Escherichia coli [Campeotto 2010]
- E192H (strong interaction of Glu192 (wild type) with hydroxyl groups at C8 and C9 of N-acetylneuraminic acid); Escherichia coli [Campeotto 2010]
- E192I (strong interaction of Glu192 (wild type) with hydroxyl groups at C8 and C9 of N-acetylneuraminic acid); Escherichia coli [Campeotto 2010]
- E192K (strong interaction of Glu192 (wild type) with hydroxyl groups at C8 and C9 of N-acetylneuraminic acid); Escherichia coli [Campeotto 2010]
- E192L (strong interaction of Glu192 (wild type) with hydroxyl groups at C8 and C9 of N-acetylneuraminic acid); Escherichia coli [Campeotto 2010]
- E192M (strong interaction of Glu192 (wild type) with hydroxyl groups at C8 and C9 of N-acetylneuraminic acid); Escherichia coli [Campeotto 2010]
- E192N (ratio of turnover-number to KM-value for N-acetyl-D-neuraminic acid is 13.4fold lower than the wild-type ratio, ratio of turnover-number to KM-value for (2S,4S,5R,6R)-5-(acetylamino)-6-[(dipropylamino)carbonyl]-2,4-dihydroxytetrahydro-pyran-2-carboxylic acid is 48.7fold higher than the wild-type ratio); Escherichia coli [Williams 2005]
- E192N (strong interaction of Glu192 (wild type) with hydroxyl groups at C8 and C9 of N-acetylneuraminic acid); Escherichia coli [Campeotto 2010]
- E192N (the mutant has a 6fold higher specificity (kcat/Km) for dipropylaminocarbonyl-substituted derivatives than wild type enzyme); Escherichia coli [Campeotto 2009]
- E192N (the turnover-number for sialic acid is 65% of the wild-type value, the Km-value for sialic acid is 8.6fold higher than the wild-type value, the turnover-number for (2R,3R,4R)-6-[(aminooxy)carbonyl]-3,4,6-trihydroxy-N-propyltetrahydro-2H-pyran-2-carboxamide is 57% of the wild-type value, the KM-value for (2R,3R,4R)-6-[(aminooxy)carbonyl]-3,4,6-trihydroxy-N-propyltetrahydro-2H-pyran-2-carboxamide is 28.2fold lower than the wild-type value. The mutant enzyme is most efficient in catalysis of the synthesis of the tertiary amides (4S,5R,6R)-6-[(diethylamino)carbonyl]-2,4,5-trihydroxytetrahydro-2H-pyran-2-carboxylic acid, (4R,5R,6R)-6-[(diethylamino)carbonyl]-2,4,5-trihydroxytetrahydro-2H-pyran-2-carboxylic acid, (4S,5R,6R)-2,4,5-trihydroxy-6-{[methyl(propyl)amino]carbonyl}tetrahydro-2H-pyran-2-carboxylic acid, (4R,5R,6R)-2,4,5-trihydroxy-6-{[methyl(propyl)amino]carbonyl}tetrahydro-2H-pyran-2-carboxylic acid, (4S,5R,6R)-6-[(dipropylamino)carbonyl]-2,4,5-trihydroxytetrahydro-2H-pyran-2-carboxylic acid, (4R,5R,6R)-6-[(dipropylamino)carbonyl]-2,4,5-trihydroxytetrahydro-2H-pyran-2-carboxylic acid, (4S,5R,6R)-6-[(dibutylamino)carbonyl]-2,4,5-trihydroxytetrahydro-2H-pyran-2-carboxylic acid, (4R,5R,6R)-6-[(dibutylamino)carbonyl]-2,4,5-trihydroxytetrahydro-2H-pyran-2-carboxylic acid, (4S,5R,6R)-2,4,5-trihydroxy-6-(pyrrolidin-1-ylcarbonyl)tetrahydro-2H-pyran-2-carboxylic acid, (4R,5R,6R)-2,4,5-trihydroxy-6-(pyrrolidin-1-ylcarbonyl)tetrahydro-2H-pyran-2-carboxylic acid, (4S,5R,6R)-2,4,5-trihydroxy-6-(piperidin-1-ylcarbonyl)tetrahydro-2H-pyran-2-carboxylic acid, (4R,5R,6R)-2,4,5-trihydroxy-6-(piperidin-1-ylcarbonyl)tetrahydro-2H-pyran-2-carboxylic acid, (4S,5R,6R)-2,4,5-trihydroxy-6-(morpholin-4-ylcarbonyl)tetrahydro-2H-pyran-2-carboxylic acid, (4R,5R,6R)-2,4,5-trihydroxy-6-(morpholin-4-ylcarbonyl)tetrahydro-2H-pyran-2-carboxylic acid); Haemophilus influenzae [Woodhall 2005]
- E192P (strong interaction of Glu192 (wild type) with hydroxyl groups at C8 and C9 of N-acetylneuraminic acid); Escherichia coli [Campeotto 2010]
- E192Q (strong interaction of Glu192 (wild type) with hydroxyl groups at C8 and C9 of N-acetylneuraminic acid); Escherichia coli [Campeotto 2010]
- E192R (strong interaction of Glu192 (wild type) with hydroxyl groups at C8 and C9 of N-acetylneuraminic acid); Escherichia coli [Campeotto 2010]
- E192S (ratio of turnover-number to KM-value for N-acetyl-D-neuraminic acid is 3.9fold lower than the wild-type ratio, ratio of turnover-number to KM-value for (2S,4S,5R,6R)-5-(acetylamino)-6-[(dipropylamino)carbonyl]-2,4-dihydroxytetrahydro-pyran-2-carboxylic acid is 32.2fold higher than the wild-type ratio); Escherichia coli [Williams 2005]
- E192S (strong interaction of Glu192 (wild type) with hydroxyl groups at C8 and C9 of N-acetylneuraminic acid); Escherichia coli [Campeotto 2010]
- E192T (strong interaction of Glu192 (wild type) with hydroxyl groups at C8 and C9 of N-acetylneuraminic acid); Escherichia coli [Campeotto 2010]
- E192V (ratio of turnover-number to KM-value for N-acetyl-D-neuraminic acid is 17.9fold lower than the wild-type ratio, ratio of turnover-number to KM-value for (2S,4S,5R,6R)-5-(acetylamino)-6-[(dipropylamino)carbonyl]-2,4-dihydroxytetrahydro-pyran-2-carboxylic acid is 39.3fold higher than the wild-type ratio); Escherichia coli [Williams 2005]
- E192V (strong interaction of Glu192 (wild type) with hydroxyl groups at C8 and C9 of N-acetylneuraminic acid); Escherichia coli [Campeotto 2010]
- E192W (strong interaction of Glu192 (wild type) with hydroxyl groups at C8 and C9 of N-acetylneuraminic acid); Escherichia coli [Campeotto 2010]
- E192Y (strong interaction of Glu192 (wild type) with hydroxyl groups at C8 and C9 of N-acetylneuraminic acid); Escherichia coli [Campeotto 2010]
- E60A/Y98H/F115L/N153Y/D150G/V251I/V265I/Y281C/N153Y (KM-value for N-acetyl-D-neuraminic acid is 5.9fold higher than the wild-type value, turnover-number for N-acetyl-D-neuraminic acid is 14% of the wild-type value, KM-value for N-acetyl-L-neuraminic acid is 7.6fold higher than the wild-type value, turnover-number for N-acetyl-L-neuraminic acid is 100fold higher than the wild-type value, KM-value for D-3-deoxy-manno-2-octulosonic acid is 83% of the wild-type value, turnover-number for D-3-deoxy-manno-2-octulosonic acid is 7.4fold higher than wild-type value, KM-value for L-3-deoxy-manno-2-octulosonic acid is 37% of the wild-type value, turnover-number for L-3-deoxy-manno-2-octulosonic acid is 9.5fold higher than wild-type value. kcat/KM for N-acetyl-D-neuraminic acid is 40.4fold lower than the wild-type value, kcat/KM for N-acetyl-D-neuraminic acid is 20fold higher than the wild-type value, kcat/KM for L-3-deoxy-manno-2-octulosonic acid is 24.7fold higher than the wild-type value); Escherichia coli [Hsu 2005]
- F252A (site-directed mutagenesis, the mutant shows reduced activity compared to the wild-type enzyme); Haemophilus influenzae [Daniels 2014]
- F252Y (site-directed mutagenesis, the mutant shows reduced activity compared to the wild-type enzyme); Haemophilus influenzae [Daniels 2014]
- G210S/Y213G (the mutant shows reduced activity compared to the wild type enzyme); Limosilactobacillus antri [Garcia-Garcia 2014]
- G211S (the mutant shows reduced activity compared to the wild type enzyme); Limosilactobacillus antri [Garcia-Garcia 2014]
- I229D (the mutant shows decreased kcat compared to the wild type enzyme); Escherichia coli [Devenish 2009]
- I229N (the mutant shows increased kcat compared to the wild type enzyme); Escherichia coli [Devenish 2009]
- I229R (the mutant shows increased kcat compared to the wild type enzyme); Escherichia coli [Devenish 2009]
- K161R (decreased Vmax); Clostridium perfringens [Kruger 2001]
- K164A (site-directed mutagenesis, determiniation of three structures of the K164A variant: one in the absence of substrates and two binary complexes with N-acetylneuraminic acid and N-glycolylneuraminic acid. Both sialic acids bind to the active site in the open-chain ketone form of the monosaccharide, every hydroxyl group of the linear sugars makes hydrogen bond interactions with the enzyme); Pasteurella multocida [Huynh 2013]
- K165C (site-directed mutagenesis to introduce a cysteine in place of Lys165 in the enzyme active site and complete conversion of the cysteine into gamma-thialysine through dehydroalanine as by chemical mutagenesis, ESI-mass spectrometry and kinetic characterisation, the K165C variant is severely impaired in catalysis, kcat/Km is reduced 720fold compared with wild-type); Staphylococcus aureus [Timms 2013]
- K165Dha (site-directed mutagenesis to introduce a cysteine in place of Lys165 in the enzyme active site and complete conversion of the cysteine into gamma-thialysine, Dha, through dehydroalanine as by chemical mutagenesis, ESI-mass spectrometry and kinetic characterisation, the enzyme containing gamma-thialysine regains 17-30% of the wild-type activity); Staphylococcus aureus [Timms 2013]
- L142R (increased activity towards L-aspartate-beta-semialdehyde); Escherichia coli [Joerger 2003]
- L142R/Y190D/E192A (less efficient than wild-type enzyme); Escherichia coli [Joerger 2003]
- L171D (the mutant is insoluble); Escherichia coli [Devenish 2009]
- L171D/L199D/I229D (the mutant is insoluble); Escherichia coli [Devenish 2009]
- L171D/L199N/I229D (the mutant is insoluble); Escherichia coli [Devenish 2009]
- L171N (the mutant is insoluble); Escherichia coli [Devenish 2009]
- L171N/I229N (the mutant shows decreased kcat compared to the wild type enzyme); Escherichia coli [Devenish 2009]
- L171R (the mutant shows decreased kcat compared to the wild type enzyme); Escherichia coli [Devenish 2009]
- L171R/L199N/I229R (the mutant is insoluble); Escherichia coli [Devenish 2009]
- L171R/L199R/I229R (the mutant is insoluble); Escherichia coli [Devenish 2009]
- L199D (the mutant is insoluble); Escherichia coli [Devenish 2009]
- L199N (the mutant shows increased kcat compared to the wild type enzyme); Escherichia coli [Devenish 2009]
- L199N/I229D (the mutant shows decreased kcat compared to the wild type enzyme); Escherichia coli [Devenish 2009]
- L199N/I229N (the mutant shows decreased kcat compared to the wild type enzyme); Escherichia coli [Devenish 2009]
- L199N/I229R (the mutant shows increased kcat compared to the wild type enzyme); Escherichia coli [Devenish 2009]
- L199R (the mutant is insoluble); Escherichia coli [Devenish 2009]
- L199R/I229N (the mutant shows increased kcat compared to the wild type enzyme); Escherichia coli [Devenish 2009]
- P193Y (the mutant shows reduced activity compared to the wild type enzyme); Limosilactobacillus antri [Garcia-Garcia 2014]
- S208G (ratio of turnover-number to KM-value for N-acetyl-D-neuraminic acid is 2.5fold lower than the wild-type ratio, ratio of turnover-number to KM-value for (2S,4S,5R,6R)-5-(acetylamino)-6-[(dipropylamino)carbonyl]-2,4-dihydroxytetrahydro-pyran-2-carboxylic acid is 1.5fold higher than the wild-type ratio); Escherichia coli [Williams 2005]
- S47A (site-directed mutagenesis, the mutant shows highly reduced activity compared to the wild-type enzyme); Haemophilus influenzae [Daniels 2014]
- S47C (site-directed mutagenesis, the mutant shows highly reduced activity compared to the wild-type enzyme); Haemophilus influenzae [Daniels 2014]
- S47T (site-directed mutagenesis, the mutant shows slightly increased activity compared to the wild-type enzyme); Haemophilus influenzae [Daniels 2014]
- T167A (site-directed mutagenesis, the mutant shows reduced activity compared to the wild-type enzyme); Haemophilus influenzae [Daniels 2014]
- T167S (site-directed mutagenesis, the mutant shows unaltered activity compared to the wild-type enzyme); Haemophilus influenzae [Daniels 2014]
- T48A (site-directed mutagenesis, the mutant shows increased activity compared to the wild-type enzyme); Haemophilus influenzae [Daniels 2014]
- T48S (site-directed mutagenesis, the mutant shows increased activity compared to the wild-type enzyme); Haemophilus influenzae [Daniels 2014]
- W189A (the kcat/Km value of the mutant is about 3fold higher than those of the wild type enzyme); Mycoplasma sp. [Wang 2018]
- W189F (the kcat/Km value of the mutant is about 10fold higher than those of the wild type enzyme); Mycoplasma sp. [Wang 2018]
- W189Y (the kcat/Km value of the mutant is about 7fold higher than those of the wild type enzyme); Mycoplasma sp. [Wang 2018]
- Y110A (site-directed mutagenesis, the mutant shows highly reduced activity compared to the wild-type enzyme); Haemophilus influenzae [Daniels 2014]
- Y110F (site-directed mutagenesis, the mutant shows reduced activity compared to the wild-type enzyme); Haemophilus influenzae [Daniels 2014]
- Y133C (significant decrease in enzyme activity); Clostridium perfringens [Kruger 2001]
- Y133F (significant decrease in enzyme activity); Clostridium perfringens [Kruger 2001]
- Y133H (significant decrease in enzyme activity); Clostridium perfringens [Kruger 2001]
- Y133W (significant decrease in enzyme activity); Clostridium perfringens [Kruger 2001]
- Y137A (site-directed mutagenesis, inactive mutant); Haemophilus influenzae [Daniels 2014]
- Y137F (site-directed mutagenesis, the mutant shows highly reduced activity compared to the wild-type enzyme); Haemophilus influenzae [Daniels 2014]
- Y98H/F115L (KM-value for N-acetyl-D-neuraminic acid is 81% of the wild-type value, turnover-number for N-acetyl-D-neuraminic acid isnearly identical to wild-type value, KM-value for D-3-deoxy-manno-2-octulosonic acid is 89% of the wild-type value, turnover-number for D-3-deoxy-manno-2-octulosonic acid is 1.25fold higher than wild-type value, KM-value for L-3-deoxy-manno-2-octulosonic acid is 1.9fold higher than the wild-type value, turnover-number for L-3-deoxy-manno-2-octulosonic acid is identical to wild-type value. kcat/KM for N-acetyl-D-neuraminic acid is 1.1fold higher than the wild-type ratio, kcat/Km for D-3-deoxy-manno-2-octulosonic acid is 1.4fold higher than the wild-type ratio, kcat/KM for L-3-deoxy-manno-2-octulosonic acid is 1.8fold lower than the wild-type ratio); Escherichia coli [Hsu 2005]
- Y98H/F115L/N153Y/V251I/V265I/Y281C (KM-value for N-acetyl-D-neuraminic acid is 3.9fold higher than the wild-type value, turnover-number for N-acetyl-D-neuraminic acid is 16% of the wild-type value, KM-value for N-acetyl-L-neuraminic acid is 2.6fold higher than the wild-type value, turnover-number for N-acetyl-L-neuraminic acid is 100fold higher than the wild-type value, KM-value for D-3-deoxy-manno-2-octulosonic acid is 46% of the wild-type value, turnover-number for D-3-deoxy-manno-2-octulosonic acid is 4.36fold higher than wild-type value, KM-value for L-3-deoxy-manno-2-octulosonic acid is 32% of the wild-type value, turnover-number for L-3-deoxy-manno-2-octulosonic acid is 3.8fold higher than wild-type value. kcat/Km for N-acetyl-D-neuraminic acid is 23.8fold lower than the wild-type value, kcat/Km for N-acetyl-D-neuraminic acid is 20fold higher than the wild-type value, kcat/Km for D-3-deoxy-manno-2-octulosonic acid is 9.3fold higher than the wild-type value); Escherichia coli [Hsu 2005]
- Y98H/F115L/V251I (KM-value for N-acetyl-D-neuraminic acid is 1.5fold higher than the wild-type value, turnover-number for N-acetyl-D-neuraminic acid is 92% of the wild-type value, KM-value for N-acetyl-L-neuraminic acid is 84fold higher than the wild-type value, turnover-number for N-acetyl-L-neuraminic acid is 22.5fold higher than the wild-type value, KM-value for D-3-deoxy-manno-2-octulosonic acid is nearly identical to the wild-type value, turnover-number for D-3-deoxy-manno-2-octulosonic acid is 2.3fold higher than wild-type value, KM-value for L-3-deoxy-manno-2-octulosonic acid is 1.2fold higher than the wild-type value, turnover-number for L-3-deoxy-manno-2-octulosonic acid is 1.7fold higher than wild-type value. kcat/KM for N-acetyl-D-neuraminic acid is 1.6fold lower than the wild-type value, kcat/KM for N-acetyl-D-neuraminic acid is 5fold lower than the wild-type value, kcat/KM for D-3-deoxy-manno-2-octulosonic acid is 2.2fold higher than the wild-type value, kcat/KM for L-3-deoxy-manno-2-octulosonic acid is 1.4fold higher than the wild-type value); Escherichia coli [Hsu 2005]
- Y98H/F115L/V251I/V265I (KM-value for N-acetyl-D-neuraminic acid is 4.5fold higher than the wild-type value, turnover-number for N-acetyl-D-neuraminic acid is 45% of the wild-type value, KM-value for N-acetyl-L-neuraminic acid is 28.9fold higher than the wild-type value, turnover-number for N-acetyl-L-neuraminic acid is 34fold higher than the wild-type value, KM-value for D-3-deoxy-manno-2-octulosonic acid is 25% of the wild-type value, turnover-number for D-3-deoxy-manno-2-octulosonic acid is 2.6fold higher than wild-type value, KM-value for L-3-deoxy-manno-2-octulosonic acid is 36% of the wild-type value, turnover-number for L-3-deoxy-manno-2-octulosonic acid is 2.3fold higher than wild-type value. kcat/Km for N-acetyl-D-neuraminic acid is 22.4fold lower than the wild-type value, kcat/Km for N-acetyl-D-neuraminic acid is 2fold higher than the wild-type value); Escherichia coli [Hsu 2005]

Subunits:
- enzyme is a monomer or a tetramer; Sus scrofa [Schauer 1999]
- x * 33000, SDS-PAGE; Corynebacterium glutamicum [Ji 2015]
- x * 33700, recombinant His-tagged enzyme, SDS-PAGE; Pasteurella multocida [Huynh 2013]
- x * 33992, recombinant His6-tagged wild-type enzyme, mass spectrometry; Staphylococcus aureus [Timms 2013]
- x * 52000, SDS-PAGE; Mycoplasma sp. [Wang 2018]
- dimer (2 * 33000, SDS-PAGE); Clostridium perfringens [Schauer 1999]
- dimer (2 * 48000, SDS-PAGE); Clostridium perfringens [Nees 1976]
- dimer (2 protein components, each enzymatically active); Clostridium perfringens [DeVries 1972]
- homotetramer (4 * 33000, calculated from amino acid sequence); Staphylococcus aureus [North 2016]
- homotetramer (4 * 33500, electrospray ionization mass spectrometry); Latilactobacillus sakei [Garcia-Garcia 2014]
- homotetramer (4 * 35000, His-tagged enzyme, SDS-PAGE); Escherichia coli [Devenish 2009]
- homotetramer (4 * 35000, SDS-PAGE); Latilactobacillus sakei, Limosilactobacillus antri [Garcia-Garcia 2014]
- homotetramer (4 * 35700, electrospray ionization mass spectrometry); Limosilactobacillus antri [Garcia-Garcia 2014]
- homotetramer (4 * 37317, HPLC/ESI/ion trap); Lactiplantibacillus plantarum [Sanchez-Carron 2011]
- homotetramer (recombinant enzyme); Staphylococcus hominis [Zhou 2013]
- homotetramer (x-ray crystallography); Escherichia coli [Campeotto 2009]
- tetramer (4*33000, SDS-PAGE); Escherichia coli [Ferrero 1996]
- tetramer (crosslinking experiments with dimethylpimelimidate); Sus scrofa [Sommer 1999]
- tetramer (crystal structure); Escherichia coli [Izard 1994]
- trimer (3 * 33000, SDS-PAGE); Escherichia coli [Uchida 1984]
- trimer (3 * 34000-37000, gel filtration); Sus scrofa [Sommer 1999]
- trimer (3 * 35000, SDS-PAGE); Escherichia coli [Aisaka 1991]

Molecular weight:
- 100000 Da (gel filtration); Clostridium perfringens [Barnett 1974]
- 100000 Da (ultracentrifugation); Clostridium perfringens [Nees 1976]
- 105000 Da (gel filtration); Escherichia coli [Aisaka 1991]
- 108000 Da (gel-filtration); Sus scrofa [Sommer 1999]
- 129 Da (calculated from amino acid sequence); Staphylococcus aureus [North 2016]
- 132000 Da (gel filtration); Lactiplantibacillus plantarum [Sanchez-Carron 2011]
- 135000 Da (gel filtration); Escherichia coli [Ferrero 1996]
- 140000 Da (gel filtration); Latilactobacillus sakei, Limosilactobacillus antri [Garcia-Garcia 2014]
- 250000 Da (gel filtration); Clostridium perfringens [Barnett 1971, Barnett 1974]
- 32000 Da (SDS-PAGE); Escherichia coli [Paccalet 2007]
- 33000 Da (2 * 33000, SDS-PAGE); Clostridium perfringens [Schauer 1999]
- 33000 Da (3 * 33000, SDS-PAGE); Escherichia coli [Uchida 1984]
- 33000 Da (SDS-PAGE); Escherichia coli [Lee 2007]
- 33000 Da (determined by SDS-PAGE); Pasteurella multocida, Escherichia coli K-12, Escherichia coli [Li 2008, Zhang 2010]
- 33400 Da (calculated); Escherichia coli K-12 [Li 2008]
- 33700 Da (molecular mass); Pasteurella multocida [Li 2008]
- 33700 Da (x * 33700, recombinant His-tagged enzyme, SDS-PAGE); Pasteurella multocida [Huynh 2013]
- 33992 Da (x * 33992, recombinant His6-tagged wild-type enzyme, mass spectrometry); Staphylococcus aureus [Timms 2013]
- 34600 Da (SDS-PAGE); Clostridium perfringens [Kruger 2001]
- 35000 Da (3 * 35000, SDS-PAGE); Escherichia coli [Aisaka 1991]
- 35000 Da (4 * 35000, His-tagged enzyme, SDS-PAGE); Escherichia coli [Devenish 2009]
- 35200 Da; Homo sapiens [Chu 2009]
- 37317 Da (4 * 37317, HPLC/ESI/ion trap); Lactiplantibacillus plantarum [Sanchez-Carron 2011]
- 48000 Da (2 * 48000, SDS-PAGE); Clostridium perfringens [Nees 1976]
- 55000 Da (gel filtration); Bos taurus, Sus scrofa [Sirbasku 1970, Schauer 1996]
- 58890 Da (GST-tagged enzyme, calculated from amino acid sequence); Escherichia coli [Wang 2006]
- 60000 Da (GST-tagged enzyme, SDS-PAGE); Escherichia coli [Wang 2006]
- 61000 Da (SDS-PAGE); Sus scrofa [Schauer 1996]
- 92000 Da (gel filtration); Clostridium perfringens [DeVries 1972]
- 97000 Da (gel filtration); Clostridium perfringens [Nees 1976]
- 98000 Da (gel filtration); Escherichia coli [Uchida 1984]

References:
[Uchida 1984] Uchida, Y.; Tsukada, Y.; Sugimori, T. Purification and properties of N-acetylneuraminate lyase from Escherichia coli (1984), J. Biochem., 96, 507-522.
[Nees 1976] Nees, S.; Schauer, R.; Mayer, F. Purification and characterization of N-acetylneuraminate lyase from Clostridium perfringens (1976), Hoppe-Seyler's Z. Physiol. Chem., 357, 839-853.
[DeVries 1972] DeVries, G.H.; Binkley, S.B. N-acetylneuraminic acid aldolase of Clostridium perfringens: purification, properties and mechanism of action (1972), Arch. Biochem. Biophys., 151, 234-242.
[Barnett 1971] Barnett, J.E.G.; Corina, D.L.; Rasool, G. Studies on N-acetylneuraminic acid aldolase (1971), Biochem. J., 125, 275-285.
[Sirbasku 1970] Sirbasku, D.A.; Binkley, S.B. Purification and properties of N-acetylneuraminate lyase from beef kidney cortex (1970), Biochim. Biophys. Acta, 198, 479-482.
[Barnett 1974] Barnett, J.E.; Kolisis, F. The reaction of N-acetylneuraminate lyase with chloropyruvate (1974), Biochem. J., 143, 487-490.
[Schauer 1996] Schauer, R.; Wember, M. Isolation and characterization of sialate lyase from pig kidney (1996), Biol. Chem. Hoppe-Seyler, 377, 293-299.
[Arden 1972] Arden, S.B.; Chang, W.H.; Barksdale, L. Distribution of neuraminidase and n-acetylneuraminate lyase activities among corynebacteria, mycobacteria, and nocardias (1972), J. Bacteriol., 112, 1206-1212.
[Comb 1960] Comb, D.G.; Roseman, S. The sialic acids. I. Structure and enzymatic synthesis of N-acetylneuraminic acid (1960), J. Biol. Chem., 235, 2529-2537.
[Aisaka 1991] Aisaka, K.; Igarashi, A.; Yamaguchi, K.; Uwajima, T. Purification, crystallization and characterization of N-acetylneuraminate lyase from Escherichia coli (1991), Biochem. J., 276, 541-546.
[Izard 1994] Izard, T.; Lawrence, M.C.; Malby, R.L.; Lilley, G.G.; Colman, P.M. The three-dimensional structure of N-acetylneuraminate lyase from Escherichia coli (1994), Structure, 2, 361-369.
[Ferrero 1996] Ferrero, M.A.; Reglero, A.; Fernandez-Lopez, M.; Ordas,.; Rodriguez-Aparicio, L.B. N-acetyl-D-neuraminic acid lyase generates the sialic acid for colominic acid biosynthesis in Escherichia coli K1 (1996), Biochem. J., 317, 157-165.
[Schauer 1999] Schauer, R.; Sommer, U.; Kruger, D.; van Unen, H.; Traving, C. The terminal enzymes of sialic acid metabolism: acylneuraminate pyruvate-lyases (1999), Biosci. Rep., 19, 373-383.
[Kruger 2001] Kruger, D.; Schauer, R.; Traving, C. Characterization and mutagenesis of the recombinant N-acetylneuraminate lyase from Clostridium perfringens: insights into the reaction mechanism (2001), Eur. J. Biochem., 268, 3831-3839.
[Sommer 1999] Sommer, U.; Traving, C.; Schauer, R. The sialate pyruvate-lyase from pig kidney: purification, properties and genetic relationship (1999), Glycoconj. J., 16, 425-435.
[Barbosa 2000] Barbosa, J.A.R.G.; Smith, B.J.; DeGori, R.; Ooi, H.C.; Marcuccio, S.M.; Campi, E.M.; Jackson, W.R.; Brossmer, R.; Sommer, M.; Lawrence, M.C. Active Site Modulation in the N-Acetylneuraminate Lyase Sub-family as Revealed by the Structure of the Inhibitor-complexed Haemophilus influenzae Enzyme (2000), J. Mol. Biol., 303, 405-421.
[Joerger 2003] Joerger, A.C.; Mayer, S.; Fersht, A.R. Mimicking natural evolution in vitro: an N-acetylneuraminate lyase mutant with an increased dihydrodipicolinate synthase activity (2003), Proc. Natl. Acad. Sci. USA, 100, 5694-5699.
[Woodhall 2005] Woodhall, T.; Wiliams, G.; Berry, A.; Nelson, A. Creation of a tailored aldolase for the parallel synthesis of sialic acid mimetics (2005), Angew. Chem., 44, 2109-2112.
[Wu 2005] Wu, M.; Gu, S.; Xu, J.; Zou, X.; Zheng, H.; Jin, Z.; Xie, Y.; Ji, C.; Mao, Y. A novel splice variant of human gene NPL, mainly expressed in human liver, kidney and peripheral blood leukocyte (2005), DNA Seq., 16, 137-142.
[Hsu 2005] Hsu, C.C.; Hong, Z.; Wada, M.; Franke, D.; Wong, C.H. Directed evolution of D-sialic acid aldolase to L-3-deoxy-manno-2-octulosonic acid (L-KDO) aldolase (2005), Proc. Natl. Acad. Sci. USA, 102, 9122-9126.
[Williams 2005] Williams, G.J.; Woodhall, T.; Nelson, A.; Berry, A. Structure-guided saturation mutagenesis of N-acetylneuraminic acid lyase for the synthesis of sialic acid mimetics (2005), Protein Eng. Des. Sel., 18, 239-246.
[Lee 2007] Lee, Y.C.; Chien, H.C.; Hsu, W.H. Production of N-acetyl-D-neuraminic acid by recombinant whole cells expressing Anabaena sp. CH1 N-acetyl-D-glucosamine 2-epimerase and Escherichia coli N-acetyl-D-neuraminic acid lyase (2007), J. Biotechnol., 129, 453-460.
[Wang 2006] Wang, T.; Lee, W. Production of 2-keto-3-deoxy-D-glycero-D-galacto-nonopyranulosonic acid (KDN) using fusion protein of N-acetyl-D-neuraminic acid aldolase (2006), Biochem. Eng. J., 29, 75-80.
[Paccalet 2007] Paccalet, T.; Bardor, M.; Rihouey, C.; Delmas, F.; Chevalier, C.; DAoust, M.A.; Faye, L.; Vezina, L.; Gomord, V.; Lerouge, P. Engineering of a sialic acid synthesis pathway in transgenic plants by expression of bacterial Neu5Ac-synthesizing enzymes (2007), Plant Biotechnol. J., 5, 16-25.
[Li 2008] Li, Y.; Yu, H.; Cao, H.; Lau, K.; Muthana, S.; Tiwari, V.K.; Son, B.; Chen, X. Pasteurella multocida sialic acid aldolase: a promising biocatalyst (2008), Appl. Microbiol. Biotechnol., 79, 963-970.
[Chu 2009] Chu, H.Y.; Zheng, Q.C.; Zhao, Y.S.; Zhang, H.X. Homology modeling and molecular dynamics study on N-acetylneuraminate lyase (2009), J. Mol. Model., 15, 323-328.
[Campeotto 2009] Campeotto, I.; Carr, S.B.; Trinh, C.H.; Nelson, A.S.; Berry, A.; Phillips, S.E.; Pearson, A.R. Structure of an Escherichia coli N-acetyl-D-neuraminic acid lyase mutant, E192N, in complex with pyruvate at 1.45 A resolution (2009), Acta Crystallogr. Sect. F, 65, 1088-1090.
[Hu 2010] Hu, S.; Chen, J.; Yang, Z.; Shao, L.; Bai, H.; Luo, J.; Jiang, W.; Yang, Y. Coupled bioconversion for preparation of N-acetyl-D-neuraminic acid using immobilized N-acetyl-D-glucosamine-2-epimerase and N-acetyl-D-neuraminic acid lyase (2010), Appl. Microbiol. Biotechnol., 85, 1383-1391.
[Zhang 2010] Zhang, Y.; Tao, F.; Du, M.; Ma, C.; Qiu, J.; Gu, L.; He, X.; Xu, P. An efficient method for N-acetyl-D-neuraminic acid production using coupled bacterial cells with a safe temperature-induced system (2010), Appl. Microbiol. Biotechnol., 86, 481-489.
[Devenish 2009] Devenish, S.R.; Gerrard, J.A. The quaternary structure of Escherichia coli N-acetylneuraminate lyase is essential for functional expression (2009), Biochem. Biophys. Res. Commun., 388, 107-111.
[Sanchez-Carron 2011] Sanchez-Carron, G.; Garcia-Garcia, M.I.; Lopez-Rodriguez, A.B.; Jimenez-Garcia, S.; Sola-Carvajal, A.; Garcia-Carmona, F.; Sanchez-Ferrer, A. Molecular characterization of a novel N-acetylneuraminate lyase from Lactobacillus plantarum WCFS1 (2011), Appl. Environ. Microbiol., 77, 2471-2478.
[Campeotto 2010] Campeotto, I.; Bolt, A.H.; Harman, T.A.; Dennis, C.; Trinh, C.H.; Phillips, S.E.; Nelson, A.; Pearson, A.R.; Berry, A. Structural insights into substrate specificity in variants of N-acetylneuraminic acid lyase produced by directed evolution (2010), J. Mol. Biol., 404, 56-69.
[Daniels 2014] Daniels, A.D.; Campeotto, I.; van der Kamp, M.W.; Bolt, A.H.; Trinh, C.H.; Phillips, S.E.; Pearson, A.R.; Nelson, A.; Mulholland, A.J.; Berry, A. Reaction mechanism of N-acetylneuraminic acid lyase revealed by a combination of crystallography, QM/MM simulation, and mutagenesis (2014), ACS Chem. Biol., 9, 1025-1032.
[Huynh 2013] Huynh, N.; Aye, A.; Li, Y.; Yu, H.; Cao, H.; Tiwari, V.K.; Shin, D.W.; Chen, X.; Fisher, A.J. Structural basis for substrate specificity and mechanism of N-acetyl-D-neuraminic acid lyase from Pasteurella multocida (2013), Biochemistry, 52, 8570-8579.
[Sun 2013] Sun, W.; Ji, W.; Li, N.; Tong, P.; Cheng, J.; He, Y.; Chen, Y.; Chen, X.; Wu, J.; Ouyang, P.; Xie, J.; Ying, H. Construction and expression of a polycistronic plasmid encoding N-acetylglucosamine 2-epimerase and N-acetylneuraminic acid lyase simultaneously for production of N-acetylneuraminic acid (2013), Biores. Technol., 130, 23-29.
[Timms 2013] Timms, N.; Windle, C.L.; Polyakova, A.; Ault, J.R.; Trinh, C.H.; Pearson, A.R.; Nelson, A.; Berry, A. Structural insights into the recovery of aldolase activity in N-acetylneuraminic acid lyase by replacement of the catalytically active lysine with gamma-thialysine by using a chemical mutagenesis strategy (2013), ChemBioChem, 14, 474-481.
[Zhou 2013] Zhou, C.; Chen, X.; Feng, J.; Xiao, D.; Wu, Q.; Zhu, D. Molecular cloning and characterization of a N-acetylneuraminate lyase gene from Staphylococcus hominis (2013), Chin. J. Biotechnol., 29, 480-489.
[Xiao 2013] Xiao, S.; Li, R.; Diao, H.; Zhao, F.; Ye, X. Progesterone receptor-mediated regulation of N-acetylneuraminate pyruvate lyase (NPL) in mouse uterine luminal epithelium and nonessential role of NPL in uterine function (2013), PLoS ONE, 8, e65607.
[North 2016] North, R.A.; Watson, A.J.; Pearce, F.G.; Muscroft-Taylor, A.C.; Friemann, R.; Fairbanks, A.J.; Dobson, R.C. Structure and inhibition of N-acetylneuraminate lyase from methicillin-resistant Staphylococcus aureus (2016), FEBS Lett., 590, 4414-4428 .
[Wang 2018] Wang, S.L.; Li, Y.L.; Han, Z.; Chen, X.; Chen, Q.J.; Wang, Y.; He, L.S.; Mar. Drugs 16, E80 (2018) Molecular characterization of a novel N-acetylneuraminate lyase from a deep-sea symbiotic Mycoplasma
[Garcia-Garcia 2014] Garcia-Garcia, M.I.; Gil-Ortiz, F.; Garcia-Carmona, F.; Sanchez-Ferrer, A. First functional and mutational analysis of group 3 N-acetylneuraminate lyases from Lactobacillus antri and Lactobacillus sakei 23K (2014), PLoS ONE, 9, e96976 .
[Ji 2015] Ji, W.; Sun, W.; Feng, J.; Song, T.; Zhang, D.; Ouyang, P.; Gu, Z.; Xie, J. Characterization of a novel N-acetylneuraminic acid lyase favoring industrial N-acetylneuraminic acid synthesis (2015), Sci. Rep., 5, 9341 .